Pathway figure: Multibranched  biosynthetic pathways resulting from a single  protein in higher plants
Paper: One Divinyl Reductase Reduces the 8-Vinyl Groups in Various Intermediates of Chlorophyll Biosynthesis in a Given Higher Plant Species, But the Isozyme Differs between Species. Pingrong Wang, et al. Plant Physiol. 2013 Jan;161(1):521-534. PMC3532282, F10

Caption: Multibranched biosynthetic pathways resulting from a single protein in higher plants. Arrows joining the and branches indicate the reactions catalyzed by a single . The thickness of arrow lines represents relative activities based on the results of this study. Virtual boxes indicate the enzymatic reactions mainly occurring in the dark. Proto, Protoporphyrin IX. A, The pathway may operate mainly in plants represented by cucumber and Arabidopsis. B, The pathway may operate mainly in plants represented by rice and maize.
